RLR-mediated RNA sensing pathways
“Toll-free” pathways for production of type I interferons. Ling Wang, et al. AIMS Allergy Immunol. 2017;1(3):143-163. PMC5710802, F3

RLR-mediated RNA sensing pathways. RIG-I and MDA5 recognize different patterns of cytosolic RNA fragments derived from viruses, bacteria, or the host cell. STING interacts with RIG-I and MAVS in a complex that is stabilized upon RNA virus infection, facilitating the antiviral response. In addition, AT-rich dsDNA derived from bacteria or DNA viruses can be transcribed by RNA polymerase III into 5′-ppp dsRNA, which activates RIG-I-MAVS-TBK1-IRF3 pathway for IFN-I production.

Possible Homo sapiens genes, matched automatically to the figure's text: RIGI, MAVS, FADD, TRADD, TANK, IRF7, IL10, IL6
